valencene and 7-epi-α-selinene biosynthesis

Source: MetaCyc pathway diagram

Identifier: PWY-6291

Processes:
1. (2E,6E)-farnesyl diphosphate => diphosphate + 7-epi-α-selinene
   catalysed by: selina-4,11-diene / intermedeol synthase; (+)-valencene synthase
2. (2E,6E)-farnesyl diphosphate => diphosphate + (+)-valencene
   catalysed by: valencene synthase; (+)-valencene synthase
